K-252 biosynthesis (MetaCyc pathway; reactions matched in BKMS-react)

-  (EC 1.4.3); 7-chloro-L-tryptophan oxidase (EC 1.4.3.23): L-tryptophan + O2 = 2-imino-3-(indol-3-yl)propanoate + H2O2
   note: natural substrates
   ids: MetaCyc RXN-10922; BRENDA BS440306
- no enzyme assigned;  (EC 1.13.12): Chromopyrrolate + 2 Oxygen + 2 NADH + 3 H+ <=> K-252c + 2 CO2 + 3 H2O + 2 NAD+
   note: natural substrates
   ids: MetaCyc RXN-10924
- no enzyme assigned: dTDP-beta-L-rhamnose + K-252c = H+ + K252d + dTDP
   note: natural substrates
   ids: MetaCyc RXN-10925
- no enzyme assigned: K-252c + dTDP-2-deoxy-5-keto-dihydrostreptose = 2-deoxy-5-keto-dihydrostreptosyl-K252c + dTDP
   note: natural substrates
   ids: MetaCyc RXN-10926
- no enzyme assigned: 2-deoxy-5-keto-dihydrostreptosyl-K252c + oxidized electron carrier = K252b + reduced two electron carrier
   note: natural substrates, generic
   ids: MetaCyc RXN-10927
- no enzyme assigned: K252b + methylated methyl donor = K252a + demethylated methyl donor
   note: natural substrates, generic
   ids: MetaCyc RXN-10928
- dichlorochromopyrrolate synthase (EC 1.21.98.2): 2-imino-3-(indol-3-yl)propanoate + hydrogen peroxide = N-[2-(carboxylatoamino)-1,2-bis(1H-indol-3-yl)ethyl]carbamate + H2O
   note: natural substrates
   ids: MetaCyc RXN-18167
- no enzyme assigned: N-[2-(carboxylatoamino)-1,2-bis(1H-indol-3-yl)ethyl]carbamate + H+ = chromopyrrolate + ammonium
   note: natural substrates
   ids: MetaCyc RXN-18168
Gene names in square brackets are Swiss-Prot proteins with that EC number.